Organism: Mus musculus

Ligands in cell-cell communication lists:
- Agt (Angiotensinogen): listed by Yuzwa 2016

Receptor: AFTR1